Compound: Piperonal
KEGG compound C10812

## Properties
* Formula: C8H6O3
* Exact mass: 150.0317
* Mol weight: 150.13

## Cross-references
* CAS: 120-57-0
* PubChem: 12995
* ChEBI: 8240
* KNApSAcK: C00002666
* PDB-CCD: 5XC[PDBj]
* NIKKAJI: J2.919J
